Pathway figure: Crucial Roles of Bmi-1 in Cancer: Implications in Pathogenesis, Metastasis, Drug Resistance, and Targeted Therapies
Paper: The Crucial Roles of Bmi-1 in Cancer: Implications in Pathogenesis, Metastasis, Drug Resistance, and Targeted Therapies. Jie Xu, et al. Int J Mol Sci. 2022 Aug;23(15):8231. PMC9367737, F2
Possible Homo sapiens genes, matched automatically to the figure's text: BMI1, CDK6, CDK4, MDM2, PTEN, WWOX, GSK3B
Possible Mus musculus genes, matched automatically to the figure's text: Hoxc, Cdk6, Cdk4, Mdm2, Pten, Wwox, Smgc, Gsk3b

Caption: Downstream genes directly regulated by Bmi-1. Bmi-1 can enhance H2A ubiquitination and bind to the promoter of HoxC13 to reduce the expression of HoxC13 in HeLa cells []. The most classic downstream target of Bmi-1 is INK4a/ARF. The tumor suppressor gene INK4a/ARF can encode two regulatory genes: p16INK4a and p14ARF (p19ARF in mice). P16INK4a arrests cells in G0/G1 phase through cyclinD-CDK4/6-pRb-E2F. p14ARF regulates the cell apoptosis through MDM2-p53 pathway []. Bmi-1 can regulate the development of colon cancer by negatively regulating the expression level of PTEN and then activating the Akt/GSK3β axis []. Bmi-1 regulates memory CD4 T cell survival via repression of the proapoptotic BH3-only protein Noxa gene []. Bmi-1 regulates cell fate via transcriptional repression tumor suppressor WW Domain Containing Oxidoreductase (WWOX) in small-cell lung cancer cells []. Bmi-1 suppresses the expression of Smgc gene and Gcnt3 gene []. Bmi-1 activates Wnt signaling in colon cancer by negatively regulating the Wnt antagonist IDAX []. Bmi-1 can also transcriptionally positively regulate human telomerase reverse transcriptase (hTERT) to block senescence in human mammary epithelial cells [].
